Globoside SO3-Gb4Cer (d18:0)
============================

SwissLipids class SLM:000758247.
Synonyms: SO3-3beta-D-GalNAc-(1->3)-alpha-D-Gal-(1->4)-beta-D-Gal-(1->4)-beta-D-Glc-(1<->1')-ceramide(d18:0)
Parent class: Globoside SO3-Gb4Cer
Formula: C45H80N2O26SR
SMILES: [C@H]([C@@H](CCCCCCCCCCCCCCC)O)(NC(=O)*)CO[C@@H]1O[C@@H]([C@@H](O[C@@H]2O[C@@H]([C@H](O[C@@H]3[C@@H]([C@@H](O[C@H]4[C@@H]([C@H]([C@@H](O)[C@H](O4)CO)OS(=O)(=O)[O-])NC(C)=O)[C@H]([C@H](O3)CO)O)O)[C@@H]([C@H]2O)O)CO)[C@@H]([C@H]1O)O)CO
ChEBI: CHEBI:141157
Lipid structures in the class: 85